MNXR95600: AGPAT1 18 2 20 4

Reaction: (5Z,8Z,11Z,14Z)-eicosatetraenoyl-CoA (MNXM1104493) + Alpha hs 18 2 (MNXM147430) = Pa hs 18 2 20 4 (MNXM147257) + CoA (MNXM727276)
Not balanced or not checked.
Compounds:
- (5Z,8Z,11Z,14Z)-eicosatetraenoyl-CoA (MNXM1104493; chebi:57368), C41H62N7O17P3S, charge -4, SMILES CCCCC/C=C\C/C=C\C/C=C\C/C=C\CCCC(=O)SCCNC(=O)CCNC(=O)[C@H](O)C(C)(C)COP(=O)([O-])OP(=O)([O-])OC[C@H]1O[C@@H](N2C=NC3=C2N=CN=C3N)[C@H](O)[C@@H]1OP(=O)([O-])[O-]
- Alpha hs 18 2 (MNXM147430; biggM:alpha_hs_18_2)
- Pa hs 18 2 20 4 (MNXM147257; biggM:pa_hs_18_2_20_4)
- CoA (MNXM727276; chebi:57287), C21H32N7O16P3S, charge -4, SMILES CC(C)(COP(=O)([O-])OP(=O)([O-])OC[C@H]1O[C@@H](N2C=NC3=C2N=CN=C3N)[C@H](O)[C@@H]1OP(=O)([O-])[O-])[C@@H](O)C(=O)NCCC(=O)NCCS

The same reaction in each source database:
- BiGG AGPAT1_18_2_20_4 (AGPAT1 18 2 20 4): Coenzyme A + Pa hs 18 2 20 4[c] = C20:4-CoA + Alpha hs 18 2[c]
